Organism: Salmonella choleraesuis (strain SC-B67)

Member: Glycerol-3-phosphate dehydrogenase [NAD(P)+], gene gpsA (SCH_3623), UniProt Q57ID3, EC 1.1.1.94
  dihydroxyacetone phosphate + NADH + H(+) => sn-glycerol 3-phosphate + NAD(+) [RHEA:11092]
  dihydroxyacetone phosphate + NADPH + H(+) => sn-glycerol 3-phosphate + NADP(+) [RHEA:11096]
  Location: Cytoplasm
  Function: Catalyzes the reduction of the glycolytic intermediate dihydroxyacetone phosphate (DHAP) to sn-glycerol 3-phosphate (G3P), the key precursor for phospholipid synthesis.
  Evidence for the pathway: by sequence model

Pathway: glycerophospholipid metabolism (membrane lipid metabolism) in Salmonella choleraesuis (strain SC-B67).
